References for The Pore-forming RTX Toxin (RTX-toxin) Family (TC 1.C.11)
============================================================

Amuategi, J., R. Alonso, and H. Ostolaza. (2022). Four Cholesterol-Recognition Motifs in the Pore-Forming and Translocation Domains of Adenylate Cyclase Toxin Are Essential for Invasion of Eukaryotic Cells and Lysis of Erythrocytes. Int J Mol Sci 23:.
Balashova, N.V., J.A. Crosby, L. Al Ghofaily, and S.C. Kachlany. (2006). Leukotoxin confers β-hemolytic activity to Actinobacillus actinomycetemcomitans. Infect. Immun. 74: 2015-2021.
Benz, R., C. Piselli, and A.A. Potter. (2019). Channel Formation by LktA of in Lipid Bilayer Membranes and Comparison of Channel Properties with Other RTX-Cytolysins. Toxins (Basel) 11:.
Benz, R., E. Maier, S. Bauer, and A. Ludwig. (2014). The deletion of several amino acid stretches of Escherichia coli α-hemolysin (HlyA) suggests that the channel-forming domain contains β-strands. PLoS One 9: e112248.
Bhakdi, S., H. Bayley, A. Valeva, I. Walev, B. Walker, U. Weller, M. Kehoe, and M. Palmer. (1996). Staphylococcal α-toxin, streptolysin-O and Escherichia coli hemolysin: prototypes of pore-forming bacterial cytolysins. Arch. Microbiol. 165: 73-79.
Bielaszewska, M., C. Rüter, L. Kunsmann, L. Greune, A. Bauwens, W. Zhang, T. Kuczius, K.S. Kim, A. Mellmann, M.A. Schmidt, and H. Karch. (2013). Enterohemorrhagic Escherichia coli hemolysin employs outer membrane vesicles to target mitochondria and cause endothelial and epithelial apoptosis. PLoS Pathog 9: e1003797.
Braun, V. and T. Focareta. (1991). Pore-forming bacterial protein hemolysins (cytolysins). Crit. Rev. Microbiol. 18: 115-158.
Brown, A.C., N.V. Balashova, R.M. Epand, R.F. Epand, A. Bragin, S.C. Kachlany, M.J. Walters, Y. Du, K. Boesze-Battaglia, and E.T. Lally. (2013). Aggregatibacter actinomycetemcomitans leukotoxin utilizes a cholesterol recognition/amino acid consensus site for membrane association. J. Biol. Chem. 288: 23607-23621.
Davies, R.L., S. Campbell, and T.S. Whittam. (2002). Mosaic structure and molecular evolution of the leukotoxin operon (lktCABD) in Mannheimia (Pasteurella) haemolytica, Mannheimia glucosida, and Pasteurella trehalosi. J. Bacteriol. 184: 266-277.
Davies, R.L., T.S. Whittam, and R.K. Selander. (2001). Sequence diversity and molecular evolution of the leukotoxin (lktA) gene in bovine and ovine strains of Mannheimia (Pasteurella) haemolytica. J. Bacteriol. 183: 1394-1404.
Deng, W., Y. Bai, F. Deng, Y. Pan, S. Mei, Z. Zheng, R. Min, Z. Wu, W. Li, R. Miao, Z. Zhang, T.S. Kupper, J. Lieberman, and X. Liu. (2022). Streptococcal pyrogenic exotoxin B cleaves GSDMA and triggers pyroptosis. Nature 602: 496-502.
Fagerberg, S.K., M.R. Jakobsen, M. Skals, and H.A. Praetorius. (2016). Inhibition of P2X receptors protects human monocytes against damage by leukotoxin from Aggregatibacter actinomycetemcomitans and α-hemolysin from Escherichia coli. Infect. Immun. [Epub: Ahead of Print]
Fiser, R. and I. Konopásek. (2009). Different modes of membrane permeabilization by two RTX toxins: HlyA from Escherichia coli and CyaA from Bordetella pertussis. Biochim. Biophys. Acta. 1788: 1249-1254.
Juntapremjit S., Thamwiriyasati N., Kurehong C., Prangkio P., Shank L., Powthongchin B. and Angsuthanasombat C. (2015). Functional importance of the Gly cluster in transmembrane helix 2 of the Bordetella pertussis CyaA-hemolysin: Implications for toxin oligomerization and pore formation. Toxicon. 106:14-9.
Knapp, O., E. Maier, J. Masín, P. Sebo, and R. Benz. (2008). Pore formation by the Bordetella adenylate cyclase toxin in lipid bilayer membranes: Role of voltage and pH. Biochim. Biophys. Acta. 1778(1): 260-269.
Kristensen BM., Frees D. and Bojesen AM. (2010). GtxA from Gallibacterium anatis, a cytolytic RTX-toxin with a novel domain organisation. Vet Res. 41(3):25.
Kulshrestha, A., S.N. Punnathanam, R. Roy, and K.G. Ayappa. (2023). Cholesterol catalyzes unfolding in membrane-inserted motifs of the pore forming protein cytolysin A. Biophys. J. [Epub: Ahead of Print]
Kurehong, C., C. Kanchanawarin, B. Powthongchin, P. Prangkio, G. Katzenmeier, and C. Angsuthanasombat. (2017). Functional Contributions of Positive Charges in the Pore-Lining Helix 3 of the Bordetella pertussis CyaA-Hemolysin to Hemolytic Activity and Ion-Channel Opening. Toxins (Basel) 9:.
Lu, Y., A. Rafiq, Z. Zhang, F. Aslani, M. Fijak, T. Lei, M. Wang, S. Kumar, J. Klug, M. Bergmann, T. Chakraborty, A. Meinhardt, and S. Bhushan. (2018). Uropathogenic Escherichia coli virulence factor hemolysin A causes programmed cell necrosis by altering mitochondrial dynamics. FASEB J. 32: 4107-4120.
Martín, C., M.-A. Requero, J. Masin, I. Konopasek, F.M. Goñi, P. Sebo, and H. Ostolaza. (2004). Membrane restructuring by Bordetella pertussis adenylate cyclase toxin, a member of the RTX toxin family. J. Bacteriol. 186: 3760-3765.
Mondal, A.K., K. Lata, M. Singh, S. Chatterjee, A. Chauhan, S. Puravankara, and K. Chattopadhyay. (2022). Cryo-EM elucidates mechanism of action of bacterial pore-forming toxins. Biochim. Biophys. Acta. Biomembr 1864: 184013. [Epub: Ahead of Print]
Osickova, A., N. Balashova, J. Masin, M. Sulc, J. Roderova, T. Wald, A.C. Brown, E. Koufos, E.H. Chang, A. Giannakakis, E.T. Lally, and R. Osicka. (2018). Cytotoxic activity of Kingella kingae RtxA toxin depends on post-translational acylation of lysine residues and cholesterol binding. Emerg Microbes Infect 7: 178.
Osickova, A., R. Osicka, E. Maier, R. Benz, and P. Sebo. (1999). An amphipathic α-helix including glutamates 509 and 516 is crucial for membrane translocation of adenylate cyclase toxin and modulates formation and cation selectivity of its membrane channels. J. Biol. Chem. 274: 37644-37650.
Powthongchin, B. and C. Angsuthanasombat. (2009). Effects on haemolytic activity of single proline substitutions in the Bordetella pertussis CyaA pore-forming fragment. Arch. Microbiol. 191: 1-9.
Roderova, J., A. Osickova, A. Sukova, G. Mikusova, R. Fiser, P. Sebo, R. Osicka, and J. Masin. (2019). Residues 529 to 549 participate in membrane penetration and pore-forming activity of the Bordetella adenylate cyclase toxin. Sci Rep 9: 5758.
Sivarajan, R., D.K. Kessie, H. Oberwinkler, N. Pallmann, T. Walles, A. Scherzad, S. Hackenberg, and M. Steinke. (2021). Susceptibility of Human Airway Tissue Models Derived From Different Anatomical Sites to and Its Virulence Factor Adenylate Cyclase Toxin. Front Cell Infect Microbiol 11: 797491.
Soloaga, A., M.P. Veiga, L.M. Garcia-Segura, H. Ostolaza, R. Brasseur, and F.M. Goñi. (1999). Insertion of Escherichia coli α-haemolysin in lipid bilayers as a non-transmembrane integral protein: prediction and experiment. Mol. Microbiol. 31: 1013-1024.
Sukova, A., L. Bumba, P. Srb, V. Veverka, O. Stanek, J. Holubova, J. Chmelik, R. Fiser, P. Sebo, and J. Masin. (2020). Negative charge of the AC-to-Hly linking segment modulates calcium-dependent membrane activities of Bordetella adenylate cyclase toxin. Biochim. Biophys. Acta. Biomembr 1862: 183310.
Svedova, M., J. Masin, R. Fiser, O. Cerny, J. Tomala, M. Freudenberg, L. Tuckova, M. Kovar, G. Dadaglio, I. Adkins, and P. Sebo. (2016). Pore-formation by adenylate cyclase toxoid activates dendritic cells to prime CD8+ and CD4+ T cells. Immunol Cell Biol 94: 322-333.
Wald, T., A. Osickova, J. Masin, P.M. Liskova, I. Petry-Podgorska, T. Matousek, P. Sebo, and R. Osicka. (2016). Transmembrane segments of complement receptor 3 do not participate in cytotoxic activities but determine receptor structure required for action of Bordetella adenylate cyclase toxin. Pathog Dis 74:.
Westrop, G., K. Hormozi, N. da Costa, R. Parton, and J. Coote. (1997). Structure-function studies of the adenylate cyclase toxin of Bordetella pertussis and the leukotoxin of Pasteurella haemolytica by heterologous C protein activation and construction of hybrid proteins. J. Bacteriol. 179: 871-879.
Wiles, T.J. and M.A. Mulvey. (2013). The RTX pore-forming toxin α-hemolysin of uropathogenic Escherichia coli: progress and perspectives. Future Microbiol 8: 73-84.